2-Nitrofuran
KEGG compound C14414
Also called: AI3-23606

Properties
  Formula: C4H3NO3
  Exact mass: 113.0113
  Mol weight: 113.0715

Cross-references
  CAS: 609-39-2
  PubChem: 17395414
  ChEBI: 34890
  NIKKAJI: J489H
